# hsa-miR-6775-3p

Organism: Mus musculus
Source: miRTarBase
Content: experimentally tested microRNA to target interactions; genes are those of the organism named

Weak evidence from HITS-CLIP聽, PMID 24038734 (1):
- Txlna (taxilin alpha)
